Ifnb1: innate immunity interactions
Curated in InnateDB. Organism: Mus musculus.

Irf3 physically associates with Ifnb1 promoter (physical association; Ifnb1 DNA). chromatin immunoprecipitation assay, macrophage, bone marrow, PMID 22902624
Rela (p65) physically associates with Ifnb1 gene (physical association; Ifnb1 DNA). chromatin immunoprecipitation assay, macrophage, peritoneal macrophage, PMID 23857586
Zfp64 physically associates with the Ifnb1 gene (physical association; Ifnb1 DNA). chromatin immunoprecipitation assay, macrophage, peritoneal macrophage, PMID 23857586